References for The Influenza A viroporin PB1-F2 (PB1-F2) Family (TC 1.A.102)
============================================================

Chanturiya, A.N., G. BasaƱez, U. Schubert, P. Henklein, J.W. Yewdell, and J. Zimmerberg. (2004). PB1-F2, an influenza A virus-encoded proapoptotic mitochondrial protein, creates variably sized pores in planar lipid membranes. J. Virol. 78: 6304-6312.
Hyser, J.M. and M.K. Estes. (2015). Pathophysiological Consequences of Calcium-Conducting Viroporins. Annu Rev Virol 2: 473-496.